Kinetic measurements of one enzymatic reaction
Enterococcus faecalis: Phosphotransferases with an alcohol group as acceptor (EC 2.7.1).
  forward direction; rate law Michaelis-Menten; recombinant; pH 8; kcat/Km(Gentamicin C) 6.8e+04 M^-1 s^-1, kcat 0.23 ± 0.01 s^-1, Km(Gentamicin C) 3.4e-06 ± 5e-07 M, concentration(unknown compound) 0.02 mg/ml, concentration(ATP) 0.001 M

Reaction: ATP + Gentamicin C <-> ADP + Gentamicin C phosphate (SABIO-RK)
MetaNetX Reaction: MNXR130342